Prediction of miRNA‐mediated regulation of the IFN Beta node and regulators over time in response to IFNB‐1a and pegIFNB‐1a
Evaluating miRNA Sequencing and Integrative Proteomics for Identifying Plasma miRNAs as Potential Pharmacodynamic Biomarkers of IFNβ‐1a Biologics. Mai Mehanna, et al. Clin Transl Sci. 2025 Dec;18(12). PMC12717852, F5

Prediction of miRNA‐mediated regulation of the IFN Beta node and regulators over time in response to IFNβ‐1a and pegIFNβ‐1a. (A) Longitudinal activation of the IFN Beta node (i.e., role of IFNβ and IL‐6 together) or regulatory network over time using miRNA‐regulated protein targets and their response to IFNβ‐1a treatment over time. Maximum activation (yellow colored star symbol) by IFNβ‐1a was observed at 0.33, 1.33, 4, and 5 days, respectively. (B) Graphical illustration of the IFN Beta node or in this instance the IFNβ‐1a product (plus IL‐6) as the master regulator and 18 other regulators with specific activation states as predicted by the protein targets of one or more of the 10 miRNAs differentially expressed by IFNβ‐1a treatment. For the 10 IFNβ‐1a impacted miRNAs: miR‐21‐5p was predicted to regulate the expression of TNF, IL1B, STAT3, and NFKB (complex); miR‐223‐3p regulates the expression of STAT3, RELA, and IL1B; miR‐101‐3p regulates the expression of EZH2, HIF1A, and IL1B; miR.27a.3p regulates the expression of IFNG, JUN, and MYC; and miR.423.5p regulates the expression of IRF1, CEBPB, and NATC2. (C) Longitudinal activation of the IFNβ group node and regulatory network over time using miRNA‐regulated protein targets and their response to pegIFNβ‐1a treatment with significant and strong activation (z‐score > 2) occurring from 0.67 days (16 h) through 13 days. The maximum activation (yellow colored star symbol) by pegIFNβ‐1a was observed at 13 days. (D) Graphical illustration of the IFN Beta node or in this instance pegIFNβ‐1a product (plus IL‐6) as the master regulator and 22 other regulators with specific activation states as predicted by the protein targets of one or more of the 13 miRNAs differentially expressed by pegIFNβ‐1a treatment. Of the 13 pegIFNβ‐1a impacted miRNAs, miR‐223‐5p was predicted to regulate the expression of TNFSF10 and STAT1, while miR‐223‐3p regulated the expression of STAT3 and STAT1. Figures were generated using QIAGEN Ingenuity Pathway Analysis (IPA). CEBPB, CCAAT enhancer binding protein beta; CITED2, Cbp/p300 interacting transactivator with Glu/Asp rich carboxy‐terminal domain 2; CTNNB1, catenin beta 1; EZH2, enhancer of zeste 2 polycomb repressive complex 2 subunit; FOS, Fos proto‐oncogene; FOXO1, forkhead box O1; HIF1A, hypoxia inducible factor 1 subunit alpha; IFN Beta, interferon‐beta 1; IFNG, interferon gamma; IL1B, interleukin 1 beta; IRF1, interferon regulatory factor 1; IRF9, interferon regulatory factor 9; JUN, jun proto‐oncogene; MAPK1, mitogen‐activated protein kinase 1; MYC, MYC proto‐oncogene; NFATC2, nuclear factor of activated T cells 2; NFKB, nuclear factor kappa B; NFKB1, nuclear factor kappa B subunit 1; NFKBIA, NFKB inhibitor alpha; NR3C1, nuclear receptor subfamily 3 group C member 1; NR4A1, nuclear receptor subfamily 4 group A member 1; PPARG, peroxisome proliferator activated receptor gamma; RELA, RELA proto‐oncogene; STAT1, signal transducer and activator of transcription 1; STAT2, signal transducer and activator of transcription 2; STAT3, signal transducer and activator of transcription 3; TNF, tumor necrosis factor; TNFSF10, TNF superfamily member 10; TP53, tumor protein p53; VDR, vitamin D receptor

Candidate Homo sapiens genes, from OCR of the figure and alias matching: CEBPB, STAT3, JUN, EZH2, NFKBIA, FOXO1
